MIR451A (microRNA 451)
Signalling relations curated in SPIKE. Organism: Homo sapiens.

- Upstream: GATA1 activates (+) MIR451A by transcription regulation [Dore 2008, PMID 18303114]
- Upstream: AGO2 activates (+) MIR451A. short pre-mir-451 hairpin is directly cleaved by Ago2 and followed by resection of its 3' terminus [Yang 2010, PMID 20699384]
- Downstream: MIR451A inhibits (-) MIF. Luciferase activity assay [Bandres 2009, PMID 19318487]
- Downstream: MIR451A inhibits (-) ABCB1. Luciferase activity assay [Kovalchuk 2008, PMID 18645025]